Kulyashov2020 - Genome-Scale Metabolic Model for Geobacillus icigianus (BioModels BIOMD0000001091): Galactose metabolism
Organism: Geobacillus icigianus
13 reactions and 23 genes.
The model assigns no subsystems; reactions are grouped by the KEGG pathway of their KEGG reaction, so a group may be only a fragment of its pathway.

- Glucose-1-phosphate + UTP <-> PPi + UDP-glucose in the cytosol. UTP:alpha-D-glucose-1-phosphate uridylyltransferase (EC 2.7.7.9), encoded by EP10_02970 and EP10_02200 and KFX35772.1 and KFX36062.1.
- UDP-glucose <-> UDP-galactose in the cytosol. UDP-glucose 4-epimerase (EC 5.1.3.2), encoded by KFX33022.1 and KFX33325.1 and EP10_10465.
- UDP-galactose <-> UDP-D-galacto-1,4-furanose in the cytosol. UDP-D-galactopyranose furanomutase (EC 5.4.99.9), encoded by KFX35774.1 and EP10_02980.
- D-Galactose 1-phosphate + UTP <-> PPi + UDP-galactose in the cytosol. UTP:alpha-D-galactose-1-phosphate uridylyltransferase (EC 2.7.7.10), encoded by EP10_10470 and KFX33023.1.
- ATP + D-Tagatose 6-phosphate <-> ADP + H+ + D-Tagatose 1,6-biphosphate in the cytosol. ATP:D-tagatose-6-phosphate 1-phosphotransferase (EC 2.7.1.144, 2.7.1.56, 2.7.1.11), encoded by EP10_10970 or (KFX34225.1 and EP10_07305) or (KFX33021.1 and EP10_10460).
- Glucose-1-phosphate <-> D-glucose-6-phosphate in the cytosol. alpha-D-Glucose 1-phosphate 1,6-phosphomutase (EC 5.4.2.2, 5.4.2.5), encoded by KFX35363.1 and EP10_01870.
- H2O + Stachyose -> Galactose + Melitose in the cytosol. R03634 (EC 3.2.1.22), encoded by EP10_10820 and KFX32933.1.
- H2O + Melibiose <-> Galactose + D-Glucose in the cytosol. melibiose galactohydrolase (EC 3.2.1.22), encoded by EP10_10820 and KFX32933.1.
- ATP + Galactose <-> ADP + D-Galactose 1-phosphate + H+ in the cytosol. ATP:D-galactose 1-phosphotransferase (EC 2.7.1.6), encoded by KFX33021.1 and EP10_10460.
- H2O + Melitose -> Galactose + Sucrose in the cytosol. Raffinose galactohydrolase (EC 3.2.1.22), encoded by EP10_10820 and KFX32933.1.
- H2O + Sucrose -> D-Fructose + D-Glucose in the cytosol. sucrose glucohydrolase (EC 3.2.1.20, 3.2.1.48, 3.2.1.10), encoded by KFX35351.1.
- 2-Dehydro-3-deoxy-D-galactonate 6-phosphate <-> Glyceraldehyde3-phosphate + Pyruvate in the cytosol. 2-dehydro-3-deoxy-D-galactonate-6-phosphate D-glyceraldehyde-3-phosphate-lyase (pyruvate-forming) (EC 4.1.2.21, 4.1.2.55), encoded by KFX31537.1 and EP10_14925.
- H2O + Manninotriose -> Galactose + Melibiose in the cytosol. rxn03838 (EC 3.2.1.22), encoded by EP10_10820 and KFX32933.1.

Genes: EP10_02970, EP10_02200, KFX35772.1, KFX36062.1, EP10_10970, KFX34225.1, EP10_07305, KFX33021.1, EP10_10460, KFX33022.1, KFX33325.1, EP10_10465, KFX35351.1, KFX35774.1, EP10_02980, EP10_10820, KFX32933.1, KFX35363.1, EP10_01870, EP10_10470, KFX33023.1, KFX31537.1, EP10_14925